Type: peptide

Targets:
- α2A-adrenoceptor [ADRA2A] (antagonist; pKi 8.3; human; PMID 29860464)
- M1 receptor [CHRM1] (antagonist, non-selective; pKi 7.1; human; PMID 7925952)
- M2 receptor [CHRM2] (antagonist; pKi 6.0; human; PMID 7925952)
- M2 receptor [CHRM2] (antagonist; pA2 6.3; human; PMID 9862767)
- M3 receptor [CHRM3] (antagonist; pKi 6.0; human; PMID 7925952)
- M4 receptor [CHRM4] (allosteric modulator, negative; pKi 8.7; human; PMID 7925952, 9862767)
- M4 receptor [CHRM4] (antagonist; pKi 8.5; human; PMID 29860464)
- M5 receptor [CHRM5] (antagonist; pKi 6.0; human; PMID 7925952)

Ligand: muscarinic toxin 3